Possible Homo sapiens genes, matched automatically to the figure's text: PC, LPCAT2, LPCAT1

Caption: A simplified diagram of fatty acid synthesis, modification and assembly into triacylglycerol in developing Arabidopsis seeds. The diagram illustrates the role of LPCAT in acyl partitioning between the cytosolic acyl-Coenzyme A (CoA) and phosphatidylcholine (PC) pools used for microsomal elongation and desaturation. Major acyl groups made (or present) in the plastidial acyl-acyl carrier protein (ACP) and cytosolic acyl-CoA and PC pools are shown. 2:0 is acetic acid; 16:0 is palmitic acid, 18:0 is stearic acid, 18:1 is oleic acid, 20:0 is eicosanoic acid, 20:1 is eicosenoic acid, 18:2 is linoleic acid and 18:3 is linolenic acid. DAG is diacylglycerol, TAG is triacylglycerol, LPCAT is acyl-CoA:lysophosphatidylcholine acyltransferase, FAE is fatty acid elongase, FAD is fatty acid desaturase, PDCT is PC:DAG cholinephosphotransferase, PDAT is phospholipid:DAG acyltransferase and DGAT is acyl-CoA:DAG acyltransferase. The dotted arrow represents the first three catalytic steps of the Kennedy pathway responsible for acyl-CoA dependent formation of DAG from glycerol-3-phosphate.
Paper: Natural variation in acyl editing is a determinant of seed storage oil composition. Guillaume N. Menard, et al. Sci Rep. 2018;8:17346. PMC6255774, F8
Pathway figure: A simplified diagram of fatty acid synthesis, modification and assembly into triacylglycerol in developing Arabidopsis seeds
